Kinetic measurements of one enzymatic reaction
Escherichia coli: penicillin amidase (EC 3.5.1.11), pac (P06875). Source: The role of hydrophobic active-site residues in substrate specificity and acyl transfer activity of penicillin acylase (PMID 11985586).
  - forward direction; recombinant; pH 7, 30 °C; Km(Amoxicillin) 0.0011 M, kcat 22 s^-1, kcat/Km(Amoxicillin) 2e+04 M^-1 s^-1
  - forward direction

Reaction: H2O + Amoxicillin <-> 6-Aminopenicillanate + D-4-Hydroxyphenylglycine (SABIO-RK)